Vitamin E (part 3 of 3)
Homo sapiens, Comparative Toxicogenomics Database, MeSH D014810

- [Selenium co-treated with Vitamin E] results in decreased expression of THOC2 mRNA (PMID 19244175)
- [Selenium co-treated with Vitamin E] results in decreased expression of TIA1 mRNA (PMID 19244175)
- [Selenium co-treated with Vitamin E] results in increased expression of TM9SF1 mRNA (PMID 19244175)
- [Selenium co-treated with Vitamin E] results in decreased expression of TMC5 mRNA (PMID 19244175)
- [Selenium co-treated with Vitamin E] results in increased expression of TNA mRNA (PMID 19244175)
- Vitamin E inhibits the reaction [2,3,5-trichloro-6-phenyl-(1,4)benzoquinone results in increased expression of TNF protein] (PMID 35349355)
- Vitamin E inhibits the reaction [Ethanol results in increased secretion of TNF protein] (PMID 22841563)
- Vitamin E inhibits the reaction [Oleic Acid results in increased expression of TNF mRNA] (PMID 23348005)
- Vitamin E inhibits the reaction [Oleic Acid results in increased expression of TNF protein] (PMID 23348005)
- Vitamin E inhibits the reaction [Oleic Acid results in increased secretion of TNF protein] (PMID 26539118)
- Vitamin E inhibits the reaction [TNF protein results in increased abundance of Reactive Oxygen Species] (PMID 14973143)
- [Selenium co-treated with Vitamin E] results in decreased expression of TOB2 mRNA (PMID 19244175)
- [Selenium co-treated with Vitamin E] results in decreased expression of TOP1 mRNA (PMID 19244175)
- [Selenium co-treated with Vitamin E] results in increased expression of TOR1A mRNA (PMID 19244175)
- [Selenium co-treated with Vitamin E] results in increased expression of TOR3A mRNA (PMID 19244175)
- [Selenium co-treated with Vitamin E] results in increased expression of TP53 mRNA (PMID 19244175)
- [Vitamin E co-treated with Curcumin] results in decreased expression of TP53 protein (PMID 30935902)
- Vitamin E inhibits the reaction [Benzo(a)pyrene results in increased phosphorylation of and results in increased activity of TP53 protein] (PMID 24664296)
- Vitamin E inhibits the reaction [Benzo(a)pyrene results in increased phosphorylation of TP53 protein] (PMID 15837074)
- [Selenium co-treated with Vitamin E] results in decreased expression of TPP1 mRNA (PMID 19244175)
- [Selenium co-treated with Vitamin E] results in decreased expression of TPR mRNA (PMID 19244175)
- [Selenium co-treated with Vitamin E] results in increased expression of TRAF4 mRNA (PMID 19244175)
- [Selenium co-treated with Vitamin E] results in decreased expression of TRIM24 mRNA (PMID 19244175)
- [Selenium co-treated with Vitamin E] results in increased expression of TRIM29 mRNA (PMID 19244175)
- [Selenium co-treated with Vitamin E] results in increased expression of TRIP6 mRNA (PMID 19244175)
- [Selenium co-treated with Vitamin E] results in increased expression of TSC2 mRNA (PMID 19244175)
- [Selenium co-treated with Vitamin E] results in increased expression of TSPAN14 mRNA (PMID 19244175)
- [Selenium co-treated with Vitamin E] results in decreased expression of TTC3 mRNA (PMID 19244175)
- [Selenium co-treated with Vitamin E] results in decreased expression of TTC31 mRNA (PMID 19244175)
- TTPA gene mutant form results in decreased abundance of Vitamin E (PMID 15300460, 19566498)
- TTPA protein mutant form results in decreased abundance of Vitamin E (PMID 10896705, 15300460)
- TTPA results in increased susceptibility to Vitamin E (PMID 20826775)
- [Selenium co-treated with Vitamin E] results in increased expression of TUBB3 mRNA (PMID 19244175)
- [Selenium co-treated with Vitamin E] results in decreased expression of TULP3 mRNA (PMID 19244175)
- [Selenium co-treated with Vitamin E] results in decreased expression of TXLNGY mRNA (PMID 19244175)
- [Selenium co-treated with Vitamin E] results in increased expression of UBA1 mRNA (PMID 19244175)
- [Selenium co-treated with Vitamin E] results in decreased expression of UBE2V1 mRNA (PMID 19244175)
- [Selenium co-treated with Vitamin E] results in increased expression of UBE2Z mRNA (PMID 19244175)
- [Selenium co-treated with Vitamin E] results in decreased expression of UBN1 mRNA (PMID 19244175)
- [Selenium co-treated with Vitamin E] results in increased expression of UBN1 mRNA (PMID 19244175)
- [Selenium co-treated with Vitamin E] results in decreased expression of UBXD2 mRNA (PMID 19244175)
- [Selenium co-treated with Vitamin E] results in decreased expression of UGCG mRNA (PMID 19244175)
- [Selenium co-treated with Vitamin E] results in decreased expression of UPF3A mRNA (PMID 19244175)
- [Selenium co-treated with Vitamin E] results in increased expression of USF2 mRNA (PMID 19244175)
- [Selenium co-treated with Vitamin E] results in decreased expression of USP33 mRNA (PMID 19244175)
- [Selenium co-treated with Vitamin E] results in decreased expression of USP47 mRNA (PMID 19244175)
- [Vitamin E co-treated with Bezafibrate] results in decreased expression of VCAM1 protein modified form (PMID 14602771)
- Vitamin E inhibits the reaction [2,3,5-trichloro-6-phenyl-(1,4)benzoquinone results in increased expression of VCAM1 protein] (PMID 35349355)
- Vitamin E inhibits the reaction [Simvastatin results in decreased expression of VCAM1 protein modified form] (PMID 14602771)
- Rutin results in increased susceptibility to [Vitamin E results in decreased expression of VEGFA mRNA] (PMID 20015448)
- Rutin results in increased susceptibility to [Vitamin E results in decreased secretion of and results in decreased expression of VEGFA protein] (PMID 20015448)
- Vitamin E results in decreased secretion of and results in decreased expression of VEGFA protein (PMID 20015448)
- Vitamin E results in increased susceptibility to [Rutin results in decreased expression of VEGFA mRNA] (PMID 20015448)
- Vitamin E results in increased susceptibility to [Rutin results in decreased secretion of and results in decreased expression of VEGFA protein] (PMID 20015448)
- [Selenium co-treated with Vitamin E] results in increased expression of VGF mRNA (PMID 19244175)
- [Selenium co-treated with Vitamin E] results in increased expression of VKORC1 mRNA (PMID 19244175)
- [Selenium co-treated with Vitamin E] results in increased expression of VPS39 mRNA (PMID 19244175)
- [Selenium co-treated with Vitamin E] results in increased expression of WASF2 mRNA (PMID 19244175)
- [Selenium co-treated with Vitamin E] results in decreased expression of WASHC2C mRNA (PMID 19244175)
- [Selenium co-treated with Vitamin E] results in decreased expression of WDR19 mRNA (PMID 19244175)
- [Selenium co-treated with Vitamin E] results in increased expression of WRAP53 mRNA (PMID 19244175)
- Vitamin E inhibits the reaction [cinnamaldehyde results in decreased expression of XIAP protein] (PMID 15566391)
- Vitamin E inhibits the reaction [phenethyl isothiocyanate results in decreased expression of XIAP protein] (PMID 16054126)
- [Selenium co-treated with Vitamin E] results in decreased expression of XPO6 mRNA (PMID 19244175)
- [Selenium co-treated with Vitamin E] results in increased expression of YWHAZ mRNA (PMID 19244175)
- [Selenium co-treated with Vitamin E] results in decreased expression of ZC3H15 mRNA (PMID 19244175)
- [Selenium co-treated with Vitamin E] results in decreased expression of ZCCHC2 mRNA (PMID 19244175)
- [Selenium co-treated with Vitamin E] results in increased expression of ZCWPW1 mRNA (PMID 19244175)
- [Selenium co-treated with Vitamin E] results in decreased expression of ZNF12 mRNA (PMID 19244175)
- [Selenium co-treated with Vitamin E] results in decreased expression of ZNF195 mRNA (PMID 19244175)
- [Selenium co-treated with Vitamin E] results in increased expression of ZNF212 mRNA (PMID 19244175)
- [Selenium co-treated with Vitamin E] results in increased expression of ZNF219 mRNA (PMID 19244175)
- [Selenium co-treated with Vitamin E] results in decreased expression of ZNF26 mRNA (PMID 19244175)
- [Selenium co-treated with Vitamin E] results in decreased expression of ZNF274 mRNA (PMID 19244175)
- [Selenium co-treated with Vitamin E] results in increased expression of ZNF324 mRNA (PMID 19244175)
- [Selenium co-treated with Vitamin E] results in increased expression of ZNF358 mRNA (PMID 19244175)
- [Selenium co-treated with Vitamin E] results in decreased expression of ZNF573 mRNA (PMID 19244175)
- [Selenium co-treated with Vitamin E] results in increased expression of ZNF580 mRNA (PMID 19244175)
- [Selenium co-treated with Vitamin E] results in decreased expression of ZNF586 mRNA (PMID 19244175)
- [Selenium co-treated with Vitamin E] results in decreased expression of ZNF692 mRNA (PMID 19244175)
- [Selenium co-treated with Vitamin E] results in decreased expression of ZNF839 mRNA (PMID 19244175)
- [Selenium co-treated with Vitamin E] results in decreased expression of ZNF85 mRNA (PMID 19244175)
- [Selenium co-treated with Vitamin E] results in increased expression of ZYX mRNA (PMID 19244175)
- [Selenium co-treated with Vitamin E] results in increased expression of ZZEF1 mRNA (PMID 19244175)

Effects on cell and tissue processes:
- Vitamin E inhibits the reaction [Zearalenone results in increased apoptotic DNA fragmentation], in Colon, Caco-2 Cells (PMID 14580790)
- Vitamin E inhibits the reaction [Zearalenone results in increased apoptotic DNA fragmentation], in Tongue, Keratinocytes, Cell Line, Tumor (PMID 14580790)
- Vitamin E results in decreased apoptotic DNA fragmentation, in Breast, Cell Line, Tumor (PMID 9200147)
- Vitamin E results in increased apoptotic DNA fragmentation, in Colon, Tumor Cells, Cultured (PMID 9359698)
- Vitamin E results in increased apoptotic DNA fragmentation, in Erythrocytes, Abnormal, Cell Line, Tumor (PMID 9200147)
- Vitamin E results in increased apoptotic DNA fragmentation, in Prostate, Epithelium, Cell Line, Tumor (PMID 9200147)
- [Ascorbic Acid co-treated with Vitamin E co-treated with beta Carotene] promotes the reaction [Paclitaxel promotes the reaction [Carboplatin results in increased apoptotic process]], in Lung, Cell Line, Tumor (PMID 12356783)
- [Ascorbic Acid co-treated with Vitamin E co-treated with beta Carotene] results in increased apoptotic process, in Lung, Cell Line, Tumor (PMID 12356783)
- ATF2 affects the reaction [Vitamin E results in increased apoptotic process], in Cell Line, Tumor, Breast (PMID 11522656)
- JUN affects the reaction [Vitamin E results in increased apoptotic process], in Cell Line, Tumor, Breast (PMID 11522656)
- LCMT2 gene mutant form inhibits the reaction [Vitamin E results in increased apoptotic process], in Colon, Tumor Cells, Cultured (PMID 9359698)
- MAPK3 affects the reaction [Vitamin E results in increased apoptotic process], in Cell Line, Tumor, Breast (PMID 11522656)
- MAPK8 affects the reaction [Vitamin E results in increased apoptotic process], in Cell Line, Tumor, Breast (PMID 11522656)
- [Vitamin E co-treated with Docosahexaenoic Acids] inhibits the reaction [TNF results in increased apoptotic process], in Monocytes, U937 Cells (PMID 10801904)
- Vitamin E inhibits the reaction [1-(5-Isoquinolinesulfonyl)-2-Methylpiperazine results in increased apoptotic process], in Blood Cells, HL-60 Cells (PMID 10353256)
- Vitamin E inhibits the reaction [7-ketocholesterol results in increased apoptotic process], in Monocytes, U937 Cells (PMID 10754270)
- Vitamin E inhibits the reaction [cinnamaldehyde results in increased apoptotic process], in Liver, Cell Line, Tumor (PMID 15566391)
- Vitamin E inhibits the reaction [Cisplatin results in increased apoptotic process], in Blood Cells, HL-60 Cells (PMID 10353256)
- Vitamin E inhibits the reaction [Cytarabine results in increased apoptotic process], in Blood Cells, HL-60 Cells (PMID 10353256)
- Vitamin E inhibits the reaction [Dactinomycin results in increased apoptotic process], in Blood Cells, HL-60 Cells (PMID 10353256)
- Vitamin E inhibits the reaction [Daunorubicin results in increased apoptotic process], in Blood Cells, HL-60 Cells (PMID 10353256)
- Vitamin E inhibits the reaction [Docosahexaenoic Acids results in increased apoptotic process], in Pancreas, Cell Line, Tumor (PMID 16201853)
- Vitamin E inhibits the reaction [Homocysteine promotes the reaction [APP protein modified form results in increased apoptotic process]], in Neurons, Cell Line, Tumor (PMID 11461960)
- Vitamin E inhibits the reaction [Hydrogen Peroxide results in increased apoptotic process], in Leukocytes, Mononuclear (PMID 12200813)
- Vitamin E inhibits the reaction [Hydrogen Peroxide results in increased apoptotic process], in Nervous System, Cell Line, Tumor (PMID 15081873)
- Vitamin E inhibits the reaction [TNF results in increased apoptotic process], in Monocytes, U937 Cells (PMID 10801904)
- Vitamin E inhibits the reaction [Zearalenone results in increased apoptotic process], in Colon, Caco-2 Cells (PMID 14580790)
- Vitamin E inhibits the reaction [Zearalenone results in increased apoptotic process], in Tongue, Keratinocytes, Cell Line, Tumor (PMID 14580790)
- Vitamin E results in decreased apoptotic process, in Leukocytes, Mononuclear (PMID 12200813)
- Vitamin E results in increased apoptotic process, in Colon, Tumor Cells, Cultured (PMID 9359698)
- Vitamin E results in increased apoptotic process, in Breast, Cell Line, Tumor (PMID 11522656, 9200147)
- Vitamin E results in increased apoptotic process, in Prostate, Epithelium, Cell Line, Tumor (PMID 9200147)
- Vitamin E results in increased apoptotic process, in Erythrocytes, Abnormal, Cell Line, Tumor (PMID 9200147)
- Vitamin E results in decreased cell cycle, in Prostate, Epithelium, Cell Line, Tumor (PMID 12352461)
- Vitamin E results in decreased cell cycle, in Colon, Tumor Cells, Cultured (PMID 9359698)
- Vitamin E affects the reaction [GPX4 protein affects cell death], in Connective Tissue, Cell Line, Tumor (PMID 24439385)
- Vitamin E affects the reaction [Homocysteine results in increased cell death], in Human Umbilical Vein Endothelial Cells (PMID 16715183)
- Vitamin E affects the reaction [homocysteine thiolactone results in increased cell death], in Human Umbilical Vein Endothelial Cells (PMID 16715183)
- Vitamin E inhibits the reaction [Benzo(a)pyrene results in increased cell death], in Lung, Epithelial Cells, Cell Line (PMID 24664296)
- Vitamin E inhibits the reaction [erastin results in increased cell death], in Connective Tissue, Cell Line, Tumor (PMID 17568748, 18355723)
- Vitamin E inhibits the reaction [RSL3 compound results in increased cell death], in Connective Tissue, Cell Line, Tumor (PMID 18355723)
- Vitamin E inhibits the reaction [RSL3 compound results in increased cell death], in Fibroblasts, Cell Line, Tumor (PMID 18355723)
- Vitamin E inhibits the reaction [erastin results in decreased cell growth], in Kidney, Cell Line, Tumor (PMID 24439385)
- Vitamin E inhibits the reaction [erastin results in decreased cell growth], in Connective Tissue, Cell Line, Tumor (PMID 17568748, 18355723)
- Vitamin E inhibits the reaction [RSL3 compound results in decreased cell growth], in Connective Tissue, Cell Line, Tumor (PMID 18355723)
- Vitamin E inhibits the reaction [RSL3 compound results in decreased cell growth], in Fibroblasts, Cell Line, Tumor (PMID 18355723)
- Vitamin E promotes the reaction [Doxorubicin results in decreased cell population proliferation], in Colon, Tumor Cells, Cultured (PMID 9359698)
- Vitamin E promotes the reaction [Fluorouracil results in decreased cell population proliferation], in Colon, Tumor Cells, Cultured (PMID 9359698)
- Vitamin E results in decreased cell population proliferation, in Breast, Cell Line, Tumor (PMID 9200147)
- Vitamin E results in decreased cell population proliferation, in Prostate, Epithelium, Cell Line, Tumor (PMID 9200147)
- Vitamin E results in decreased cell population proliferation, in Erythrocytes, Abnormal, Cell Line, Tumor (PMID 9200147)
- Vitamin E inhibits the reaction [bioallethrin results in decreased cell-substrate adhesion], in Brain, Cell Line, Tumor (PMID 35511042)
- [Vitamin E co-treated with Curcumin] results in decreased cellular metabolic process, in Thyroid Gland, Cell Line, Tumor (PMID 30935902)
- Vitamin E inhibits the reaction [Acetaminophen results in decreased cellular metabolic process], in Liver, Cell Line (PMID 20465405)
- Vitamin E inhibits the reaction [bioallethrin results in decreased cellular metabolic process], in Brain, Cell Line, Tumor (PMID 35511042)
- [Vitamin E co-treated with Curcumin] results in increased cellular response to DNA damage stimulus, in Thyroid Gland, Cell Line, Tumor, Cell Nucleus (PMID 30935902)
- Vitamin E inhibits the reaction [titanium dioxide results in increased cellular response to DNA damage stimulus], in Human Umbilical Vein Endothelial Cells (PMID 30626778)
- Vitamin E results in decreased cellular senescence, in Erythrocytes (PMID 12662204)
- Vitamin E inhibits the reaction [[Oleic Acid affects cellular triglyceride homeostasis] which results in increased abundance of Triglycerides], in Hep G2 Cells (PMID 26539118)
- [Vitamin E co-treated with Hydrogen Peroxide co-treated with Glucose] results in increased DNA methylation, in Caco-2 Cells (PMID 29854080)
- Vitamin E inhibits the reaction [Hydrogen Peroxide results in increased DNA methylation], in Caco-2 Cells (PMID 29854080)
- Vitamin E inhibits the reaction [[Oleic Acid affects fatty acid homeostasis] which results in increased abundance of Fatty Acids], in Hep G2 Cells (PMID 26539118)
- Vitamin E inhibits the reaction [erastin results in increased ferroptosis], in B-Lymphocytes, Cell Line, Tumor (PMID 24439385)
- Vitamin E inhibits the reaction [erastin results in increased ferroptosis], in Kidney, Cell Line, Tumor (PMID 24439385)
- [[Vitamin E co-treated with Curcumin] results in increased negative regulation of mitotic cell cycle] which results in decreased G0 to G1 transition, in Thyroid Gland, Cell Line, Tumor (PMID 30935902)
- [[Vitamin E co-treated with Curcumin] results in increased negative regulation of mitotic cell cycle] which results in increased G2/M transition of mitotic cell cycle, in Thyroid Gland, Cell Line, Tumor (PMID 30935902)
- Vitamin E inhibits the reaction [1-Methyl-4-phenylpyridinium results in increased glutathione metabolic process], in Neural Stem Cells, Cell Line, Tumor (PMID 30513525)
- Vitamin E inhibits the reaction [[1-Methyl-4-phenylpyridinium results in increased glutathione metabolic process] which results in decreased abundance of Glutathione], in Neural Stem Cells, Cell Line, Tumor (PMID 30513525)
- Vitamin E inhibits the reaction [[bioallethrin affects glutathione metabolic process] which results in decreased abundance of Glutathione], in Brain, Cell Line, Tumor, Intracellular Space (PMID 35511042)
- Vitamin E results in decreased glycosylation (PMID 1991440)
- Vitamin E inhibits the reaction [Arachidonic Acid promotes the reaction [[CYP2E1 protein affects hydrogen peroxide metabolic process] which results in increased abundance of Hydrogen Peroxide]], in Hep G2 Cells, Intracellular Space (PMID 22486562)
- Vitamin E inhibits the reaction [Chenodeoxycholic Acid inhibits the reaction [N-Formylmethionine Leucyl-Phenylalanine results in increased leukocyte chemotaxis]], in Neutrophils (PMID 11861947)
- Vitamin E inhibits the reaction [Ursodeoxycholic Acid inhibits the reaction [N-Formylmethionine Leucyl-Phenylalanine results in increased leukocyte chemotaxis]], in Neutrophils (PMID 11861947)
- Vitamin E inhibits the reaction [1-Methyl-4-phenylpyridinium results in increased lipid oxidation], in Neural Stem Cells, Cell Line, Tumor (PMID 30513525)
- Vitamin E inhibits the reaction [[1-Methyl-4-phenylpyridinium results in increased lipid oxidation] which results in increased abundance of Malondialdehyde], in Neural Stem Cells, Cell Line, Tumor (PMID 30513525)
- Vitamin E inhibits the reaction [Hydrogen Peroxide results in increased lipid oxidation], in Caco-2 Cells (PMID 29854080)
- Vitamin E inhibits the reaction [[Hydrogen Peroxide results in increased lipid oxidation] which results in increased abundance of Malondialdehyde], in Caco-2 Cells (PMID 29854080)
- Vitamin E inhibits the reaction [Copper Sulfate results in increased lipoprotein oxidation], in Serum (PMID 10232833)
- Vitamin E results in increased MAPK cascade, in Cell Line, Tumor, Breast (PMID 11522656)
- [Ascorbic Acid co-treated with Vitamin E] results in decreased membrane lipid catabolic process (PMID 9764785)
- Vitamin E affects membrane lipid catabolic process, in Plasma (PMID 8584011)
- [Vitamin E co-treated with Carotenoids] results in decreased membrane lipid catabolic process, in Plasma (PMID 14594786)
- Vitamin E inhibits the reaction [Asbestos, Serpentine results in increased membrane lipid catabolic process], in Erythrocytes, Cells, Cultured (PMID 7745221)
- Vitamin E inhibits the reaction [Smoke promotes the reaction [Hydrogen Peroxide results in increased membrane lipid catabolic process]], in Erythrocytes (PMID 8074069)
- Vitamin E inhibits the reaction [Smoke results in increased membrane lipid catabolic process] (PMID 10802218, 2352340)
- Vitamin E results in decreased membrane lipid catabolic process, in Leukocytes (PMID 7753111)
- Vitamin E results in decreased membrane lipid catabolic process, in Fibroblasts, Cells, Cultured (PMID 1822683)
- Vitamin E results in decreased membrane lipid catabolic process, in Skin, Keratinocytes, Cell Line (PMID 8797811)
- Vitamin E results in decreased membrane lipid catabolic process, in Urine (PMID 10216089, 12197998, 8936558)
- Vitamin E results in decreased membrane lipid catabolic process (PMID 12680623, 14594786, 16015260)
- Vitamin E results in decreased membrane lipid catabolic process, in Keratinocytes, Cell Line (PMID 11697034)
- Vitamin E results in decreased membrane lipid catabolic process, in Leukocytes, Mononuclear (PMID 11325678, 12200813)
- Vitamin E results in decreased membrane lipid catabolic process, in Erythrocytes (PMID 11378535, 12661892)
- Vitamin E results in decreased membrane lipid catabolic process, in Pancreas, Cell Line, Tumor (PMID 16201853)
- Vitamin E results in decreased membrane lipid catabolic process, in Plasma (PMID 11378535)
- Vitamin E results in decreased membrane lipid catabolic process, in Blood (PMID 15571180)
- [Vitamin E results in increased abundance of alpha-Tocopherol] inhibits the reaction [Iron results in increased membrane lipid catabolic process], in Blood (PMID 10703678)
- Vitamin E inhibits the reaction [1-Methyl-4-phenylpyridinium results in increased negative regulation of cell population proliferation], in Neural Stem Cells, Cell Line, Tumor (PMID 30513525)
- [Vitamin E co-treated with Curcumin] results in increased negative regulation of mitotic cell cycle, in Thyroid Gland, Cell Line, Tumor (PMID 30935902)
- Vitamin E inhibits the reaction [1-Methyl-4-phenylpyridinium results in increased negative regulation of superoxide dismutase activity], in Neural Stem Cells, Cell Line, Tumor (PMID 30513525)
- Vitamin E inhibits the reaction [4-phenylenediamine results in increased positive regulation of apoptotic process], in Liver, Cell Line (PMID 23172806)
- Vitamin E inhibits the reaction [osimertinib results in increased positive regulation of apoptotic process], in Lung, Cell Line, Tumor (PMID 28237877)
- Vitamin E inhibits the reaction [osimertinib results in increased positive regulation of autophagy], in Lung, Cell Line, Tumor (PMID 28237877)
- Vitamin E inhibits the reaction [osimertinib results in decreased positive regulation of cell population proliferation], in Lung, Cell Line, Tumor (PMID 28237877)
- [Inositol co-treated with Folic Acid co-treated with Glutathione co-treated with Selenium co-treated with Ascorbic Acid co-treated with Vitamin E co-treated with Zinc co-treated with Lutein] results in increased positive regulation of glutathione peroxidase activity, in Follicular Fluid (PMID 26545973)
- Vitamin E inhibits the reaction [osimertinib results in increased positive regulation of hydrogen peroxide biosynthetic process], in Lung, Cell Line, Tumor (PMID 28237877)
- [Inositol co-treated with Folic Acid co-treated with Glutathione co-treated with Selenium co-treated with Ascorbic Acid co-treated with Vitamin E co-treated with Zinc co-treated with Lutein] results in increased positive regulation of meiotic cell cycle process involved in oocyte maturation, in Ovary (PMID 26545973)
- Vitamin E inhibits the reaction [4-phenylenediamine results in increased positive regulation of reactive oxygen species biosynthetic process], in Liver, Cell Line (PMID 23172806)
- Vitamin E results in increased positive regulation of reactive oxygen species biosynthetic process, in Neural Stem Cells, Cell Line, Tumor (PMID 30513525)
- Vitamin E inhibits the reaction [Benzo(a)pyrene results in increased positive regulation of reactive oxygen species metabolic process], in Lung, Epithelial Cells, Cell Line (PMID 24664296)
- Vitamin E inhibits the reaction [osimertinib results in increased protein lipidation involved in autophagosome assembly], in Lung, Cell Line, Tumor (PMID 28237877)
- Vitamin E inhibits the reaction [tremortin results in increased reactive oxygen species biosynthetic process], in Neutrophils (PMID 29037868)
- Vitamin E inhibits the reaction [[2,3,5-trichloro-6-phenyl-(1,4)benzoquinone affects reactive oxygen species metabolic process] which results in increased abundance of Reactive Oxygen Species], in Human Umbilical Vein Endothelial Cells (PMID 35349355)
- Vitamin E inhibits the reaction [[bioallethrin affects reactive oxygen species metabolic process] which results in increased abundance of Reactive Oxygen Species], in Brain, Cell Line, Tumor, Intracellular Space (PMID 35511042)
- Vitamin E results in decreased regulation of blood pressure, in Cardiovascular System (PMID 12463106, 12886670)
- Vitamin E inhibits the reaction [4-phenylenediamine results in increased regulation of cell cycle], in Liver, Cell Line (PMID 23172806)
- Vitamin E inhibits the reaction [Benzo(a)pyrene results in increased regulation of cell cycle], in Lung, Epithelial Cells, Cell Line (PMID 24664296)
- Vitamin E inhibits the reaction [7-ketocholesterol results in decreased regulation of mitochondrial membrane potential], in Monocytes, U937 Cells (PMID 10754270)
- Vitamin E affects response to oxidative stress, in Blood (PMID 19494439, 8632114)
- Vitamin E inhibits the reaction [[Glutathione co-treated with Iron] results in increased response to oxidative stress], in U937 Cells (PMID 12030366)
- Vitamin E inhibits the reaction [Iron results in increased response to oxidative stress], in Blood (PMID 10703678)
- Vitamin E inhibits the reaction [tert-Butylhydroperoxide results in increased response to oxidative stress], in U937 Cells (PMID 15453636)
- Vitamin E results in decreased response to oxidative stress, in Urine (PMID 8936558)
- Vitamin E results in decreased response to oxidative stress, in Leukocytes, Mononuclear (PMID 11325678, 12200813)
- Vitamin E results in decreased response to oxidative stress, in Erythrocytes (PMID 12661892)
- Vitamin E results in decreased response to oxidative stress, in Plasma (PMID 11378535, 12951902, 14592846)
- Vitamin E results in decreased response to oxidative stress (PMID 12030801, 12886670)
- Vitamin E results in decreased response to oxidative stress, in Blood (PMID 11440835, 12141404, 12662204)
- Vitamin E results in decreased response to oxidative stress, in Cardiovascular System, Endothelium, Vascular (PMID 11733111)
- Vitamin E inhibits the reaction [Arachidonic Acid promotes the reaction [[CYP2E1 protein affects superoxide anion generation] which results in increased abundance of Superoxides]], in Hep G2 Cells, Intracellular Space (PMID 22486562)
- Vitamin E results in increased vasodilation, in Cardiovascular System (PMID 9822095)
- Vitamin E results in increased vasodilation, in Cardiovascular System, Endothelium, Vascular (PMID 10704167, 11733111)
- [Hydrogen Peroxide affects vitamin E metabolic process] which results in decreased abundance of Vitamin E, in Fibroblasts, Cells, Cultured (PMID 28285367)
